A biochemical reaction

## Equation
ATP + L-Glutamate <=> ADP + L-Glutamyl 1-phosphate

Name of this reaction: ATP:L-glutamate 1-phosphotransferase
KEGG reaction R00241

## Comment
  possibly erroneous
  This reaction was proposed to be involved in the conversion of L-glutamate to 5-aminolevulinate, but the conversion was revised to R05578+R04109+R02272.

## Cross-references
  RHEA: 17220
